Organism: Homo sapiens
Source: miRTarBase
Content: experimentally tested microRNA to target interactions; genes are those of the organism named

Repressed targets with strong evidence (60):
- ABCB9 (ATP binding cassette subfamily B member 9): Luciferase reporter assay, qRT-PCR, Western blot (site accgUUCCUGCAUUGCCc, accgc  c); PMID 24099915
- ACOX1 (acyl-CoA oxidase 1): Luciferase reporter assay, Western blotting, qRT-PCR; PMID 33246464
- ARID1A (AT-rich interaction domain 1A): Flow, Luciferase reporter assay, qRT-PCR, Western blot (site CAGCUAUUUCUCUCUUGCCAGAUAUCGCC, CAGCUAUUUAAUCGACCAAGAGAUAUCGCC); PMID 24793973
- ASPNAT (aspartate N-acetyltransferase): Luciferase reporter assay, Western blotting, qRT-PCR, Immunoprecipitaion (IP), Immunofluorescence (site ccaccuGCCUGGGCGGCUUGCCa); PMID 35920180
- BAP1 (BRCA1 associated deubiquitinase 1): Luciferase reporter assay, qRT-PCR, Western blot; PMID 26885612
- C1QTNF9 (C1q and TNF related 9): Luciferase reporter assay, qRT-PCR, Western blot; PMID 28348559
- CASR (calcium sensing receptor): LacZ assay (site UCUUGC); PMID 20145132
- CDK1 (cyclin dependent kinase 1): Luciferase reporter assay; PMID 23233736
- CREG1 (cellular repressor of E1A stimulated genes 1): Immunofluorescence, Luciferase reporter assay, qRT-PCR, Western blot (site GUGCUUCUGAAUAAAUCUUGCCA); PMID 23518389
- DACT3 (dishevelled binding antagonist of beta catenin 3): Immunoprecipitaion, Luciferase reporter assay, Microarray, qRT-PCR, Western blot (site GCUGGGCACAGUGGCUCAUGCCUGU, CCUCAAUAGCCAGGCAUUGUGGUGCAUGCCUGU); PMID 21048943
- DKK1 (dickkopf Wnt signaling pathway inhibitor 1): Immunoprecipitaion, Luciferase reporter assay, Microarray, qRT-PCR, Western blot (site gauGCUAUGaaAaCcUuUUaugaCCUuc, AUUCUCAGUGUGGCACUUACCUGU); PMID 21048943
- DMD (dystrophin): Luciferase reporter assay, qRT-PCR, Western blot (site UCUUGAUAGCUAAAUAACUUGCCAUUUCUUUAUAUGGAA); PMID 21212803
- DOCK1 (dedicator of cytokinesis 1): Luciferase reporter assay, qRT-PCR, Western blot; PMID 26946516
- E2F2 (E2F transcription factor 2): Luciferase reporter assay, qRT-PCR, Western blot, Immunohistochemistry (site AUGCC--C-UCUUGCCA, AUGCC--C-UGAACGCA); PMID 27174918
- EMSY (EMSY transcriptional repressor, BRCA2 interacting): 5"RACE, ChIP-seq, Luciferase reporter assay, qRT-PCR, Western blot; 5""RACE, ChIP-seq, Luciferase reporter assay, qRT-PCR, Western blot; PMID 24582497
- FOXO3 (forkhead box O3): ELISA, Immunofluorescence, Immunohistochemistry, Luciferase reporter assay, Microarray, qRT-PCR, Western blot; PMID 27541266
- FOXP3 (forkhead box P3): qRT-PCR, Luciferase reporter assay, Western blot (site GUGAGGUUUCCACUGUCUUGCCU); PMID 19408243
- FZD3 (frizzled class receptor 3): Luciferase reporter assay, qRT-PCR, Western blot; PMID 19524507
- GAS5 (growth arrest specific 5): Luciferase reporter assay, Western blotting, qRT-PCR, Immunoprecipitaion (IP), Immunofluorescence (site uuUUGAGACAGGGUCUUGCCu); PMID 35920180
- GNA13 (G protein subunit alpha 13): Luciferase reporter assay, qRT-PCR, Western blot; PMID 25889182
- HIF1A (hypoxia inducible factor 1 subunit alpha): Immunofluorescence, In situ hybridization, Luciferase reporter assay, qRT-PCR; PMID 32085620
- HIF1AN (hypoxia inducible factor 1 subunit alpha inhibitor): Northern blot, qRT-PCR, Western blot (site ATTCAACTAGTTCCTGCCAGGTGACTGCTATCC , GCTCACTATGCTGAGCAGCAGAAC); PMID 22532441
- IL25 (interleukin 25): Luciferase reporter assay, Western blot; PMID 27901018
- ITGA5 (integrin subunit alpha 5): Luciferase reporter assay, qRT-PCR, Western blot; Luciferase reporter assay (site CUUGCC, GAACGG); Luciferase reporter assay, qRT-PCR, Western blot (site 5'atCTGTCCTCAGCCTTGCCA3', 5'caCTGATGCTGCCCCTCATCTCTCTCTGCCc3'); PMID 19524507, 27050274, 26729197
- LATS2 (large tumor suppressor kinase 2): qRT-PCR, Luciferase reporter assay; Immunohistochemistry (IHC), Luciferase reporter assay, Microarray, qRT-PCR, Western blotting (site CGUAUUUUAUAGUCGUGCCA); PMID 20237410, 31623173
- MAP4K4 (mitogen-activated protein kinase kinase kinase kinase 4): Immunoblot, Immunohistochemistry, Luciferase reporter assay, qRT-PCR; PMID 22948084
- MCM2 (minichromosome maintenance complex component 2): Luciferase reporter assay; PMID 23233736
- MET (MET proto-oncogene, receptor tyrosine kinase): Luciferase reporter assay; Immunoblot, Immunohistochemistry, Luciferase reporter assay, qRT-PCR; PMID 23552883, 23553486, 22948084
- MLH1 (mutL homolog 1): Luciferase reporter assay; PMID 23539435
- MMP16 (matrix metallopeptidase 16): Luciferase reporter assay, qRT-PCR, Western blot; PMID 19524507
- MMP3 (matrix metallopeptidase 3): Luciferase reporter assay, Western blotting, qRT-PCR, ELISA; PMID 31934214
- MPRIP (myosin phosphatase Rho interacting protein): Luciferase reporter assay, qRT-PCR; PMID 19524507
- PPP2R2A (protein phosphatase 2 regulatory subunit Balpha): qRT-PCR, Luciferase reporter assay; PMID 20237410
- PRKCE (protein kinase C epsilon): Luciferase reporter assay; PMID 23364795
- RAB27A (RAB27A, member RAS oncogene family): Immunoblot, Immunohistochemistry, Luciferase reporter assay, qRT-PCR; PMID 22948084
- RASA1 (RAS p21 protein activator 1): Luciferase reporter assay, qRT-PCR, Western blot; Luciferase reporter assay, qRT-PCR, Western blot (site TTGCTCTTGCCAAAAA, TTGCTGTAGGCTAAAAA); PMID 23322774, 26747707, 26657862
- RDX (radixin): Luciferase reporter assay, qRT-PCR, Western blot; Western blot (site ACCGUUCCACCCUACGUAAGGU); PMID 19524507, 22089331
- RHOA (ras homolog family member A): Luciferase reporter assay, qRT-PCR, Western blot; qRT-PCR, Western blot (site UGCUACCAGUAUUUAGAAGCCA); qRT-PCR, Western blot; Immunohistochemistry, In situ hybridization, Luciferase reporter assay, qRT-PCR, Western blot (site caaatcagaAGTCATCTTGCTa); Luciferase reporter assay, qRT-PCR, Western blot, Other; PMID 19524507, 22854067, 22736314, 27904131, 20021205
- RHOBTB1 (Rho related BTB domain containing 1): Luciferase reporter assay (site CCAUUUGAUUGUAAUCCUUGCCA, CAGUAUUCCUUGAACUUGCCA); PMID 23258531
- SATB2 (SATB homeobox 2): Luciferase reporter assay (site UCUUGCC, UCUUGCCA); Luciferase reporter assay, qRT-PCR, Western blot (site UAGCCUGUGGUCUUGCCAG, UAGCCUGUGGGAGGCAATG); In situ hybridization, Luciferase reporter assay, Western blot (site UUUUUCAAUGCUAAG--UCUUGCCU, CAUUUUAGCCUGUGGUCUUGCCA); Luciferase reporter assay, qRT-PCR, Western blot (site UUCAAUGCUAAGUCUUGCCU, UUCAAUGCUAAGAACGCGUU); Luciferase reporter assay, qRT-PCR, Western blot, PAR-CLIP, In situ hybridization; PMID 20980827, 24565840, 24386467, 27593563, 34074322
- SELE (selectin E): Immunocytochemistry, Northern blot, qRT-PCR, Western blot; PMID 19949084
- SGPP2 (sphingosine-1-phosphate phosphatase 2): Luciferase reporter assay, qRT-PCR, Western blot; PMID 26494556
- SLC1A2 (solute carrier family 1 member 2): Immunohistochemistry, Luciferase reporter assay, qRT-PCR; PMID 27995756
- SLC20A1 (solute carrier family 20 member 1): Luciferase reporter assay, Western blotting, qRT-PCR, ELISA (site ucCauaaauuaCAUCUUGCCa); PMID 31934214
- SMAD4 (SMAD family member 4): Luciferase reporter assay, qRT-PCR, Western blot; PMID 26494556
- SOX4 (SRY-box transcription factor 4): Chromatin Immunoprecipitation, Immunoprecipitaion, Luciferase reporter assay, qRT-PCR, Western blot; PMID 25644061
- SP7 (Sp7 transcription factor): Luciferase reporter assay, Microarray, qRT-PCR; PMID 23827457
- SPRED1 (sprouty related EVH1 domain containing 1): Luciferase reporter assay, qRT-PCR, Western blot; PMID 26657862
- SPRED2 (sprouty related EVH1 domain containing 2): Luciferase reporter assay, qRT-PCR, Western blot; PMID 26657862
- SPRY1 (sprouty RTK signaling antagonist 1): Luciferase reporter assay, qRT-PCR, Western blot; PMID 26657862
- SPRY3 (sprouty RTK signaling antagonist 3): Luciferase reporter assay, qRT-PCR, Western blot; PMID 26657862
- SPRY4 (sprouty RTK signaling antagonist 4): Luciferase reporter assay, qRT-PCR, Western blot; PMID 26657862
- SRC (SRC proto-oncogene, non-receptor tyrosine kinase): Immunoblot, Immunohistochemistry, Luciferase reporter assay, qRT-PCR; PMID 22948084
- STK40 (serine/threonine kinase 40): Luciferase reporter assay (site ugaaguggaugcccguguugcca, aaaaauggggccaccucuugcca); Luciferase reporter assay, Western blotting, qRT-PCR (site AAAAAUGGGGCCACCUCUUGCCA); PMID 23233723, 34170070
- STMN1 (stathmin 1): Luciferase reporter assay; PMID 25897432
- TBXA2R (thromboxane A2 receptor): Luciferase reporter assay, Microarray, qRT-PCR, Western blot (site acccccuuuUCUUGCCa, acccccuuuCUGCAGUu); PMID 24558106
- TIAM1 (TIAM Rac1 associated GEF 1): Luciferase reporter assay, Microarray, Northern blot, qRT-PCR (site AAAUGUGUACAGCUUGCCG); PMID 20826792
- TNS1 (tensin 1): Luciferase reporter assay, Western blotting, qRT-PCR (site CGCACUCAGUAUAUUCUUGCCA); PMID 35037949
- WASF3 (WASP family member 3): GFP reporter assay, Immunoblot, qRT-PCR; GFP reporter assay, Immunoblot, qRT-PCR, microarray, rna-seq; PMID 21105030, 31426562
- XRCC5 (X-ray repair cross complementing 5): qRT-PCR, Luciferase reporter assay, Western blot; PMID 25082302

Tested and not found to be a functional target (11):
- ETS1 (ETS proto-oncogene 1, transcription factor): Luciferase reporter assay, qRT-PCR; PMID 19524507
- HOXC13 (homeobox C13): Luciferase reporter assay, qRT-PCR; PMID 19524507
- YY1 (YY1 transcription factor): Luciferase reporter assay, qRT-PCR; PMID 19524507
- KLF13 (KLF transcription factor 13): Luciferase reporter assay, qRT-PCR; PMID 19524507
- ARPC5 (actin related protein 2/3 complex subunit 5): Luciferase reporter assay, qRT-PCR; PMID 19524507
- CXCL12 (C-X-C motif chemokine ligand 12): Luciferase reporter assay, qRT-PCR; PMID 19524507
- RET (ret proto-oncogene): Luciferase reporter assay, qRT-PCR; PMID 19524507
- NFAT5 (nuclear factor of activated T cells 5): Luciferase reporter assay, qRT-PCR; PMID 19524507
- ICAM1 (intercellular adhesion molecule 1): Luciferase reporter assay; PMID 19949084
- JAZF1 (JAZF zinc finger 1): Luciferase reporter assay, qRT-PCR; PMID 19524507
- NUMB (NUMB endocytic adaptor protein): Luciferase reporter assay, qRT-PCR; PMID 19524507

Weak evidence from CLASH, PMID 23622248 (50):
AGO1, AKAP8L, ATP2A2, C2CD5, CYP27B1, DDX19A, DNAAF5, DNAJC5, EDC3, EXOC6, EXOSC5, FLNA, GHITM, GLI2, GYG1, H2BC11, H2BC12, H2BC4, HOXA7, ILF2, LRRC59, MED12, MYO1D, NDFIP2, NFATC2IP,
NOL9, NOP56, NUP188, PCSK1N, PEX19, PPIL2, PPP4R3B, PTPRJ, RANGAP1, RETREG3, RPA1, RPL37A, RPS4Y1, RPS7, SFXN1, SRRM2, STOML2, TNRC6B, TRIB3, TRRAP, TXNDC5, UBA6, ZC3H12C, ZC3H18, ZNF275

Weak evidence from HITS-CLIP, PMID 19536157 (3):
- DPYSL5 (dihydropyrimidinase like 5)
- FAM193A (family with sequence similarity 193 member A)
- MCMBP (minichromosome maintenance complex binding protein)

Weak evidence from HITS-CLIP, PMID 22927820 (1):
AFF1

Weak evidence from HITS-CLIP, PMID 23313552 (5):
- ACBD7 (acyl-CoA binding domain containing 7)
- AKNA (AT-hook transcription factor)
- JARID2 (jumonji and AT-rich interaction domain containing 2)
- BAHD1 (bromo adjacent homology domain containing 1)
- XPO6 (exportin 6)

Weak evidence from HITS-CLIP, PMID 23706177 (1):
- RPL12 (ribosomal protein L12)

Weak evidence from HITS-CLIP, PMID 23824327 (6):
- KLHL27 (kelch like family member 27)
- LILRA2 (leukocyte immunoglobulin like receptor A2)
- LIPG (lipase G, endothelial type)
- PPM1L (protein phosphatase, Mg2+/Mn2+ dependent 1L)
- RPL27A (ribosomal protein L27a)
- SRPX2 (sushi repeat containing protein X-linked 2)

Weak evidence from HITS-CLIP, PMID 27418678 (2):
- IL40 (interleukin 40)
- TMEM182 (transmembrane protein 182)

Weak evidence from Immunohistochemistry (IHC), qRT-PCR, PMID 32069773 (2):
BACE1, APP

Weak evidence from PAR-CLIP, PMID 20371350 (8):
SP1 CCNT1 CKAP2L FZD1 SPRTN QSER1 GTF2E1 SLC18B1

Weak evidence from PAR-CLIP, PMID 21572407 (14):
CNBP, ZNF678, GUF1, LAPTM4A, CCDC127, TOR1AIP1, SYDE2, ZIK1, PYURF, C19orf12, ZNF460, ECHDC1, ZNF331, SESN2

Weak evidence from PAR-CLIP, PMID 22012620 (3):
- SFT2D2 (SFT2 domain containing 2)
- AR (androgen receptor)
- FRK (fyn related Src family tyrosine kinase)

Weak evidence from PAR-CLIP, PMID 22100165 (8):
- CCDC9B (coiled-coil domain containing 9B)
- FOXD4 (forkhead box D4)
- FOXD4L1 (forkhead box D4 like 1)
- FOXD4L4 (forkhead box D4 like 4)
- FOXD4L5 (forkhead box D4 like 5)
- MICA (MHC class I polypeptide-related sequence A)
- NUDT3 (nudix hydrolase 3)
- PAPOLG (poly(A) polymerase gamma)

Weak evidence from PAR-CLIP, PMID 22291592 (2):
NF2, RPL35A

Weak evidence from PAR-CLIP, PMID 23446348 (7):
BCAS4 PARP1 ZNF805 RSRC1 KLHL15 ZNF641 ZNF587

Weak evidence from PAR-CLIP, PMID 23592263 (18):
SNRNP27, ZDHHC6, PARP11, FOXC1, TSPAN1, ARF1, ATP5F1A, MXRA7, PHF12, HOXD3, TMEM109, MZT1, SMG1, DPM2, RNF111, REXO2, YWHAE, SDC4

Weak evidence from PAR-CLIP, PMID 23708386 (1):
IL5RA

Weak evidence from PAR-CLIP, PMID 24398324 (2):
- CDC42SE1 (CDC42 small effector 1)
- INTU (inturned planar cell polarity protein)

Weak evidence from PAR-CLIP, PMID 26701625 (18):
ANKRD52, AP2B1, CASKIN2, EFNB1, KLHDC10, KMT2B, MTSS2, NFE2L1, NFIC, NPM1, PHLDA1, PRRC2B, RAB1B, RAB5B, RPL7L1, SERTAD2, SFN, VPS26B

Weak evidence from PAR-CLIP, PMID 27292025 (11):
GIGYF1 MAGEA6 MAGEA12 FOXJ3 PLAGL2 ZBTB39 TAPBP OTUD4 RASA4 MAGEA3 TMEM9

microRNA: hsa-miR-31-5p
